Reaction: D-glucose (MNXM1364061) + 3-dehydro-D-glucose (MNXM36393) = 3'-dehydromaltose (MNXM1364648) + H2O (WATER)
Mass and charge balanced.
Compounds:
- D-glucose (MNXM1364061; chebi:4167), C6H12O6, charge 0, SMILES OC[C@H]1OC(O)[C@H](O)[C@@H](O)[C@@H]1O
- 3-dehydro-D-glucose (MNXM36393; chebi:55402), C6H10O6, charge 0, SMILES O=C1[C@@H](O)C(O)O[C@H](CO)[C@H]1O
- 3'-dehydromaltose (MNXM1364648; chebi:229548), C12H20O11, charge 0, SMILES O=C1[C@@H](O)[C@@H](O[C@H]2[C@H](O)[C@@H](O)C(O)O[C@@H]2CO)O[C@H](CO)[C@H]1O
- H2O (WATER; mnx:WATER), H2O, charge 0, SMILES [H]O[H]

The same reaction in each source database:
- MetaCyc: 3'-dehydromaltose + H2O => 3-dehydro-D-glucopyranose + D-glucopyranose
- Rhea: 3'-dehydromaltose + H2O = 3-dehydro-D-glucose + D-glucose

Names: alpha-3'-ketoglucosidase
EC numbers: 3.2.1.218 (alpha-3'-ketoglucosidase)
Source identifiers: MetaCyc RXN-23373, Rhea 78723
MetaNetX MNXR202886
